Relations of Homo sapiens PP2D1 in Comparative Toxicogenomics Database, through Pathway Commons

PP2D1 is affected by S-(1,2-dichlorovinyl)-L-cysteine [PMID 35811015]; aflatoxin B1 [PMID 30157460]; lipopolysaccharide [PMID 35811015].